A compound

Properties:
- Formula: C28H44O
- Exact mass: 396.3392
- Mol weight: 396.6484

Reactions:
- 3beta-Hydroxyergosta-7,24(24(1))-dien-4alpha-carboxylate + NAD+ <=> this compound + NADH + CO2 + H+ (R12375, EC 1.1.1.418)
- this compound + NADPH + H+ <=> Episterol + NADP+ (R12400, EC 1.1.1.270)

Pathways:
- Steroid biosynthesis (map00100)
- Metabolic pathways (map01100)
- Biosynthesis of secondary metabolites (map01110)

Modules:
- Phytosterol biosynthesis, squalene 2,3-epoxide => campesterol/sitosterol (M00917)

Classification:
- Lipids > ST  Sterol lipids > ST01 Sterols > ST0103 Ergosterols and C24-methyl derivatives

This compound is Episterone.
KEGG compound C22122
Also called: 5alpha-Ergosta-7,24(28)-dien-3-one

Cross-references:
- PubChem: 405226314
- ChEBI: 182761
